Type: protein
Organism: Homo sapiens

Curated causal relations that act on it:
- AKT (protein family: AKT1, AKT2, AKT3) up-regulates the activity of [this protein] by phosphorylation at Ser16 (ARRARSKsLVMGEQS).
  Evidence (PMID 21969604; Homo sapiens, HEK-293 cell): Akt phosphorylates RhoGAP22 at the 14-3-3 binding site and is required for insulin-stimulated 14-3-3 binding. we have demonstrated that Akt is the kinase responsible for phosphorylation of Ser16 in order to mediate 14-3-3 binding to RhoGAP22.

Regulated entity: ARHGAP22
Identifier: Q7Z5H3
Protein name: Rho GTPase-activating protein 22